Carbohydrate degradation in Synechocystis sp. (strain ATCC 27184 / PCC 6803 / Kazusa)

Class: Carbohydrate degradation

Member: Ribulose-phosphate 3-epimerase, gene rpe (sll0807), UniProt P74061, EC 5.1.3.1
  D-ribulose 5-phosphate = D-xylulose 5-phosphate [RHEA:13677]
  Cofactors: a divalent metal cation
  Function: Catalyzes the reversible epimerization of D-ribulose 5-phosphate to D-xylulose 5-phosphate.
  Evidence for the pathway: by sequence model
